NsrR2 regulon
Methylobacillus flagellatus KT, RegPrecise 3

Biological process: Nitrosative stress response
Effector: Nitric oxide
Regulator family: Rrf2
Regulator locus tag: Mfla_0640
Regulog: NsrR2 - Various betaproteobacteria
Regulator type: Transcription factor
Regulation mode: repressor
Size: 1 genes in 1 operons
Method: comparative genomics reconstruction; positions are relative to the first gene's start codon

Regulated operons:
- hmp. Site: GTTTCCTATTAAATACAAC at -32 (score 4.2). Genes: hmp (Mfla_0639): Flavohemoprotein (Hemoglobin-like protein) (Flavohemoglobin) (Nitric oxide dioxygenase) (EC 1.14.12.17).
